Regulator: PTEN
Type: protein
Organism: Homo sapiens
Identifier: P60484
Protein name: Phosphatidylinositol 3,4,5-trisphosphate 3-phosphatase and dual-specificity protein phosphatase PTEN

Targets:
PTEN down-regulates the activity of AKT (protein family) (indirect). PMID 19903340, PMID 20596030
PTEN down-regulates the activity of AKT1 (indirect). PMID 20596030, PMID 19903340
PTEN down-regulates GLI1 (indirect). PMID 17157787, PMID 17845852
PTEN down-regulates the activity of PI3K (complex) (indirect). PMID 18794881
PTEN down-regulates the activity of PIK3CA (indirect). PMID 18794881
PTEN down-regulates the activity of PIK3CB (indirect). PMID 18794881
PTEN destabilizes SL1 complex (complex) (indirect). PMID 16055704
PTEN up-regulates PPM1A by binding. PMID 18482992
PTEN down-regulates the activity of PREX2 by binding. PMID 25829446
PTEN down-regulates the quantity of PIP3 (small molecule) by chemical modification. PMID 11875759
PTEN up-regulates the activity of AR by dephosphorylation at Ser83 (indirect). PMID 24480624
PTEN up-regulates the activity of CFL1 by dephosphorylation. PMID 22317922
PTEN up-regulates the activity of IRF3 by dephosphorylation at Ser97. PMID 32394474
PTEN up-regulates the activity of KIF11 by dephosphorylation at Thr926. PMID 27492783
PTEN up-regulates the activity of MAPT by dephosphorylation. PMID 27221467
PTEN up-regulates the activity of NCL by dephosphorylation at Thr84. PMID 28332494
PTEN stabilizes NKX3-1 by dephosphorylation at Thr179. PMID 31213464
PTEN up-regulates the activity of PTEN by dephosphorylation at Thr382, Ser380, Thr383. PMID 22413754
PTEN up-regulates the activity of RAB7A by dephosphorylation at Ser72, Tyr183. PMID 26869029
PTEN destabilizes ABI1 by dephosphorylation at Ser216, Tyr213. PMID 32673396
PTEN down-regulates the activity of BCR-ABL (fusion protein) by dephosphorylation. PMID 31374292
PTEN down-regulates the activity of CREB1 by dephosphorylation at Ser119. PMID 21385900
PTEN down-regulates the activity of DVL2 by dephosphorylation at Ser143. PMID 26399523
PTEN down-regulates the activity of GRIN2B by dephosphorylation. PMID 33348808
PTEN down-regulates the activity of IRS1 by dephosphorylation at Ser307. PMID 25645159
PTEN down-regulates the activity of NR5A1 by dephosphorylation. PMID 27838257
PTEN down-regulates the activity of PFKP by dephosphorylation at Ser386 (indirect). PMID 29038421
PTEN down-regulates the activity of PTK2 by dephosphorylation at Tyr397. PMID 10400703
PTEN down-regulates the activity of PTK6 by dephosphorylation at Tyr342. PMID 29142193
PTEN down-regulates the activity of RPS6KB1 by dephosphorylation (indirect). PMID 19436944
PTEN down-regulates the activity of SP1 by dephosphorylation. PMID 21603612
PTEN down-regulates the activity of SRC by dephosphorylation at Tyr419. PMID 22482061
PTEN down-regulates STAT5A by dephosphorylation. PMID 20596030
PTEN increases the expression of ABTB1 by transcriptional regulation (indirect). PMID 11494141
PTEN increases the expression of DUSP1 by transcriptional regulation (indirect). PMID 11494141
PTEN increases the expression of EGR2 by transcriptional regulation (indirect). PMID 11494141
PTEN increases the expression of HCLS1 by transcriptional regulation (indirect). PMID 11494141
PTEN increases the expression of NDRG1 by transcriptional regulation (indirect). PMID 11494141
PTEN increases the expression of NFIL3 by transcriptional regulation (indirect). PMID 11494141
PTEN increases the expression of PINK1 by transcriptional regulation (indirect). PMID 11494141
PTEN increases the expression of SH2B2 by transcriptional regulation (indirect). PMID 11494141